Kinetic measurements of one enzymatic reaction
Arabidopsis thaliana: With NAD(+) or NADP(+) as acceptor (EC 1.1.1), AKR4C8 (O80944). Source: Characterization of two novel aldo-keto reductases from Arabidopsis: expression patterns, broad substrate specificity, and an open active-site structure suggest a role in toxicant metabolism following stress (PMID 19616008).
  forward direction

Reaction: NADH + AKR4C8 <-> Enzyme-ligand complex (SABIO-RK)
MetaNetX Reaction: MNXR172790